Kinetic measurements of one enzymatic reaction
Arabidopsis thaliana: arogenate dehydrogenase (NADP+) (EC 1.3.1.78).
  forward direction; rate law Competitive product inhibition; recombinant; pH 8.6, 25 °C; concentration(L-Arogenate) 0.0003 M, Ki(L-Tyrosine) 8e-06 ± 1e-06 M, Km(L-Arogenate) 4.5e-05 ± 9.2e-06 M, Km(NADP+) 7.5e-05 ± 2e-06 M, concentration(NADP+) 0.001 M
Arabidopsis thaliana: arogenate dehydrogenase (NADP+) (EC 1.3.1.78), TYRAAT1 (Q944B6). Source: Molecular and biochemical characterization of an Arabidopsis thaliana arogenate dehydrogenase with two highly similar and active protein domains (PMID 11905963).
  forward direction; rate law Competitive product inhibition; recombinant; pH 8.6, 25 °C; concentration(L-Arogenate) 0.0003 M, Km(NADP+) 4e-05 ± 5.6e-06 M, Ki(L-Tyrosine) 1.4e-05 ± 2e-06 M, Km(L-Arogenate) 7e-05 ± 1.6e-05 M, concentration(NADP+) 0.001 M
Arabidopsis thaliana: arogenate dehydrogenase (NADP+) (EC 1.3.1.78), TYRAAT1 (Q944B6). Source: Purification and kinetic analysis of the two recombinant arogenate dehydrogenase isoforms of Arabidopsis thaliana (PMID 12354106).
  forward direction; rate law Michaelis-Menten; recombinant; pH 7.5, 25 °C; concentration(NADP+) 0.001 M, kcat 84.2 ± 3.4 s^-1, kcat/Km(L-Arogenate) 1.6e+06 ± 3e+05 M^-1 s^-1, concentration(L-Arogenate) 0 to 0.0003 M, Km(L-Arogenate) 5.26e-05 ± 4.3e-06 M
  forward direction; rate law Michaelis-Menten; recombinant; pH 7.5, 25 °C; concentration(L-Arogenate) 0.0003 M, concentration(NADP+) 8e-06 to 0.001 M, kcat 84.2 ± 3.4 s^-1, Km(NADP+) 10.2 ± 1.4
  forward direction; rate law Hill Cooperativity; recombinant; pH 7.5, 25 °C; concentration(NADP+) 1e-05 to 3e-05 M, Hill coefficient(L-Arogenate) 1.8, concentration(L-Arogenate) 0 to 0.00025 M
  forward direction; rate law Noncompetitive product inhibition; recombinant; pH 7.5, 25 °C; concentration(L-Arogenate) 4e-06 to 0.0004 M, Ki(NADPH) 5.39e-05 ± 1.1e-05 M, concentration(NADP+) 2e-05 M, concentration(NADPH) 0 to 0.0001 M
  forward direction; rate law Competitive product inhibition; recombinant; pH 7.5, 25 °C; Ki(NADPH) 5.88e-05 ± 6e-06 M, concentration(NADPH) 0 to 0.0001 M, concentration(L-Arogenate) 0.0002 M, concentration(NADP+) 3e-06 to 0.001 M
  forward direction; rate law Competitive product inhibition; recombinant; pH 7.5, 25 °C; Ki(L-Tyrosine) 8.1e-06 ± 3e-07 M, concentration(NADP+) 5e-05 M, concentration(L-Tyrosine) 0 to 0.0001 M, concentration(L-Arogenate) 5e-06 to 0.0004 M
  forward direction; rate law Noncompetitive product inhibition; recombinant; pH 7.5, 25 °C; concentration(L-Arogenate) 7e-05 M, Ki(L-Tyrosine) 1.42e-05 ± 4e-07 M, concentration(NADP+) 5e-06 to 0.001 M, concentration(L-Tyrosine) 0 to 0.0001 M
  forward direction; inhibited by AMP; rate law Mixed inhibition; recombinant; pH 7.5, 25 °C; concentration(AMP) 0 to 2e-05 M, Ki(AMP) 0.0259 ± 0.0009 M, concentration(NADP+) 5e-05 M
  forward direction; inhibited by AMP; rate law Competitive inhibition; recombinant; pH 7.5, 25 °C; Ki(AMP) 0.115 ± 0.009 M, concentration(L-Arogenate) 0.0002 M, concentration(AMP) 0 to 2e-05 M
  forward direction; inhibited by Prephenate; rate law Competitive inhibition; recombinant; pH 7.5, 25 °C; concentration(NADP+) 0.0001 M, concentration(Prephenate) 0 to 0.002 M, Ki(Prephenate) 0.0042 ± 0.0008 M
  forward direction; inhibited by Prephenate; rate law Mixed inhibition; recombinant; pH 7.5, 25 °C; concentration(L-Arogenate) 7e-05 M, Ki(Prephenate) 0.0202 ± 0.0011 M, concentration(Prephenate) 0 to 0.002 M
  forward direction; inhibited by cis-Aconitate; rate law Competitive inhibition; recombinant; pH 7.5, 25 °C; concentration(NADP+) 0.0001 M, Ki(cis-Aconitate) 0.0277 ± 0.0051 M, concentration(cis-Aconitate) 0 to 2e-05 M
  forward direction; inhibited by cis-Aconitate; rate law Mixed inhibition; recombinant; pH 7.5, 25 °C; Ki(cis-Aconitate) 0.0429 ± 0.0096 M, concentration(L-Arogenate) 0.0002 M, concentration(cis-Aconitate) 0 to 2e-05 M
Arabidopsis thaliana: arogenate dehydrogenase (NADP+) (EC 1.3.1.78), TYRAAT2 (Q9LMR3). Source: Molecular and biochemical characterization of an Arabidopsis thaliana arogenate dehydrogenase with two highly similar and active protein domains (PMID 11905963).
  forward direction; rate law Competitive product inhibition; recombinant; pH 8.6, 25 °C; Ki(L-Tyrosine) 1.2e-05 ± 2e-06 M, Km(NADP+) 2e-05 ± 2.5e-06 M, Km(L-Arogenate) 4.5e-05 ± 5.6e-06 M, concentration(L-Arogenate) 0.0003 M, concentration(NADP+) 0.001 M
Arabidopsis thaliana: arogenate dehydrogenase (NADP+) (EC 1.3.1.78), TYRAAT2 (Q9LMR3). Source: Purification and kinetic analysis of the two recombinant arogenate dehydrogenase isoforms of Arabidopsis thaliana (PMID 12354106).
  forward direction; rate law Michaelis-Menten; recombinant; pH 7.5, 25 °C; concentration(NADP+) 0.001 M, concentration(L-Arogenate) 0 to 0.0003 M, kcat/Km(L-Arogenate) 4.4e+05 ± 4e+04 M^-1 s^-1, Km(L-Arogenate) 8.42e-05 ± 5.6e-06 M, kcat 37.3 ± 2.6 s^-1
  forward direction; rate law Michaelis-Menten; recombinant; pH 7.5, 25 °C; kcat 37.3 ± 2.6 s^-1, concentration(L-Arogenate) 0.0003 M, concentration(NADP+) 8e-06 to 0.001 M, Km(NADP+) 1.47e-05 ± 1.1e-06 M
  forward direction; rate law Hill Cooperativity; recombinant; pH 7.5, 25 °C; concentration(NADP+) 1e-05 to 3e-05 M, Hill coefficient(L-Arogenate) 1.6, concentration(L-Arogenate) 0 to 0.00025 M
  forward direction; rate law Competitive inhibition; recombinant; pH 7.5, 25 °C; concentration(L-Tyrosine) 0 to 0.0001 M, concentration(L-Arogenate) 5e-06 to 0.0004 M, Ki(L-Tyrosine) 7.5e-06 ± 4e-07 M, concentration(NADP+) 5e-05 M
  forward direction; rate law Noncompetitive product inhibition; recombinant; pH 7.5, 25 °C; Ki(L-Tyrosine) 1.66e-05 ± 3.4e-06 M, concentration(NADP+) 5e-06 to 0.001 M, concentration(L-Tyrosine) 0 to 0.0001 M, concentration(L-Arogenate) 7e-05 M
  forward direction; inhibited by AMP; rate law Mixed inhibition; recombinant; pH 7.5, 25 °C; concentration(L-Arogenate) 0 to 3e-05 M, Ki(AMP) 0.0178 ± 0.0062 M, concentration(AMP) 0 to 2e-05 M, concentration(NADP+) 5e-05 M
  forward direction; inhibited by AMP; rate law Competitive inhibition; recombinant; pH 7.5, 25 °C; concentration(L-Arogenate) 0.0002 M, concentration(AMP) 0 to 2e-05 M, Ki(AMP) 0.0739 ± 0.011 M
  forward direction; inhibited by Prephenate; rate law Competitive inhibition; recombinant; pH 7.5, 25 °C; concentration(Prephenate) 0 to 0.002 M, Ki(Prephenate) 0.0024 ± 0.0004 M, concentration(NADP+) 0.0001 M
  forward direction; inhibited by Prephenate; rate law Mixed inhibition; recombinant; pH 7.5, 25 °C; concentration(NADP+) 0 to 0.0001 M, concentration(L-Arogenate) 7e-05 M, concentration(Prephenate) 0 to 0.002 M, Ki(Prephenate) 0.0225 ± 0.0025 M
  forward direction; inhibited by cis-Aconitate; rate law Competitive inhibition; recombinant; pH 7.5, 25 °C; concentration(NADP+) 0.0001 M, concentration(cis-Aconitate) 0 to 2e-05 M, Ki(cis-Aconitate) 0.0058 ± 0.0008 M
  forward direction; inhibited by cis-Aconitate; rate law Mixed inhibition; recombinant; pH 7.5, 25 °C; concentration(L-Arogenate) 0.0002 M, Ki(cis-Aconitate) 0.0253 ± 0.002 M, concentration(cis-Aconitate) 0 to 2e-05 M
Vigna radiata: arogenate dehydrogenase (NADP+) (EC 1.3.1.78). Source: Enzymology of l-Tyrosine Biosynthesis in Mung Bean (Vigna radiata [L.] Wilczek) (PMID 16661043).
  forward direction; tissue seedling; pH 7.5, 37 °C; Km(NADP+) 1.2e-05 M, concentration(NADP+) 0 to 0.0005 M, concentration(L-Arogenate) 0.00016 M
  forward direction; tissue seedling; pH 7.5, 37 °C; concentration(L-Arogenate) 0 to 0.00016 M, concentration(NADP+) 0.0005 M, Km(L-Arogenate) 6.7e-05 M
  forward direction; tissue seedling; inhibited by p-Hydroxymercuribenzoate

Reaction: NADP+ + L-Arogenate <-> H+ + L-Tyrosine + NADPH + CO2 (SABIO-RK)